NSL1 (SGD:S000006154)
GO-CAM causal activity model. Organism: Saccharomyces cerevisiae S288C.

Annotated activities:
- NSL1 acts in chromosome segregation [direct assay: PMID 12455957]
- NSL1 has no recorded molecular function [no data found: GO_REF:0000015]
Other statements:
- NSL1 (located in kinetochore) [direct assay: PMID 14657030]
- NSL1 (located in spindle pole) [direct assay: PMID 12455957]
- NSL1 (part of MIS12/MIND type complex) [direct assay: PMID 14633972]